Functional roles, each with the reactions it catalyses.

RNA polymerase sigma factor RpoD
  rxn13784: (nothing) <=> RNA transcription

These steps belong to the SEED subsystem Transcription factors cyanobacterial RpoD-like sigma factors.
Class: RNA Metabolism > Transcription